Regulon: NtrC regulon
Organism: Glaciecola sp. HTCC2999
Source: RegPrecise 3
Regulator type: Transcription factor
Regulation mode: activator (repressor)
Size: 5 genes in 3 operons
Method: comparative genomics reconstruction; positions are relative to the first gene's start codon
Biological process: Nitrogen assimilation
Effector: Phosphorylated NtrB, signal histidine kinase
Regulator family: Fis
Regulator locus tag: GHTCC_010100001120
Regulog: NtrC - Alteromonadales

Regulated operons:
Operon ntrB-ntrC
  Site: CGCACCTTTTTGGTGCA at -28 (score 5.7)
  ntrB (GHTCC_010100001115): Nitrogen regulation protein NR(II) (EC 2.7.3.-)
  ntrC (GHTCC_010100001120): Nitrogen regulation protein NR(I), Fis family
Operon glnK-amtB
  Site: TGCACTTATTAAGTGCA at -170 (score 5.1)
  glnK (GHTCC_010100001884): Nitrogen regulatory protein P-II
  amtB (GHTCC_010100001889): Ammonium transporter
Operon glnA
  Site: TGCACCTATTTGGTGCT at -196 (score 5.6)
  glnA (GHTCC_010100001110): Glutamine synthetase type I (EC 6.3.1.2)
